hsa-miR-18a-3p
Homo sapiens, miRTarBase

Content: experimentally tested microRNA to target interactions; genes are those of the organism named

Repressed targets with strong evidence (5):
- ATM (ATM serine/threonine kinase): Immunofluorescence, Luciferase reporter assay, qRT-PCR, Western blot; PMID 25963391
- CBX7 (chromobox 7): Luciferase reporter assay, Western blot (site CCACCUUGCAUGCACCUUG, CCACCUUGCUACGUGGAAG); PMID 28123848
- KRAS (KRas proto-oncogene, GTPase): Luciferase reporter assay, qRT-PCR, Western blot (site AAAATGGGGAGGGACTAGGGCAGT); PMID 19372139
- MMP3 (matrix metallopeptidase 3): Luciferase reporter assay, qRT-PCR, Western blotting; PMID 33392094
- SPRY3 (sprouty RTK signaling antagonist 3): Luciferase reporter assay, Western blotting, Immunohistochemistry (IHC), qRT-PCR, ELISA; PMID 32927364

Weak evidence from CLASH, PMID 23622248 (236):
ACLY, ACOT7, ACSM2A, ADAD2, ADGRL2, AGFG1, AGO1, AGPAT3, ANO3, AP1B1, AP3D1, AP3S1, ARAP1, ARF5, ARHGEF7, ARID1A, ASF1B, ATP2C1, ATP5F1A, ATP6V1E1, ATP8B2, ATXN2L, BCL2L12, BCS1L, BLTP2,
BNIP5, BRD1, BSN, CABLES1, CACHD1, CACNA2D3, CANT1, CCDC51, CD320, CDC25A, CDCA2, CDK2AP1, CELF1, CEP152, CES2, CIC, CIZ1, CLU, CNOT12, COG4, COL27A1, COL4A1, CUL3, CYB561, DAB2IP,
DAG1, DALRD3, DBN1, DDAH1, DDX17, DHCR24, DIS3L, DNMT3A, DPF1, EDARADD, EDF1, EGLN3, EIF1AX, EIF3A, EIF3I, EIF4A3, ENO1, EXOC7, FADS2, FAM120A, FAM3A, FBXO31, FGF11, FKBP4, FNIP1,
FOXK2, G3BP1, GART, GCN1, GDF11, GFER, GINS1, GIPC1, GMPS, GNA13, GNAS, GPR55, GREB1L, H1-2, H2AC18, H2AZ2, H2BC18, HIPK2, HMGA1, HMGB1, HNRNPC, HNRNPD, HNRNPF, HNRNPM, HNRNPUL1,
HSPA1B, IER2, IGHMBP2, IP6K2, IRS4, ITM2C, KBTBD4, KDM6B, KHDRBS1, KLHDC10, KMT2D, LIMS1, LMAN1, LMNB2, LNPEP, MAP7D1, MAST2, MDC1, MED13L, MED24, MEN1, METTL17, MINK1, MRPL24, MTRF1,
MYO1C, NAA16, NBR1, NCDN, NDOR1, NDUFB3, NEURL4, NFE2L1, NFIC, NIN, NIPBL, NOL6, NOTCH4, NUP210, NUP98, OTUD4, OTULINL, P4HB, PABPC1, PAK4, PCDHGC5, PDCD6, PDE4A, PDPR, PGK1,
PHLDB1, PIK3R3, PKM, PLSCR1, PMAIP1, POLE3, PPFIA1, PPIA, PPIAL4G, PPTC7, PRCC, PRDX1, PRRC2A, PSMB7, PTGFRN, PTGS1, PTPRN, RAB13, RBBP4, RCC1, RHEB, RHPN1, RNF170, RNF187, RPAP1,
RPL24, RPL26, RPL28, RPL31, RPL7L1, RPS12, RPS15, RPS2, RRS1, SEMA4G, SENP1, SENP3, SET, SETD1A, SETX, SF3B2, SHQ1, SLC38A2, SLC46A1, SNX17, SPECC1L, SRF, SRL, SRP9, SRRM2,
ST6GAL1, ST7L, STRN4, SULT1A3, SUN1, SUPT16H, SVIL, TACC3, TAPBP, TMEM109, TMEM203, TRAPPC10, TRIP12, TTLL12, TTPAL, TUBB, TUBGCP3, TUT1, TYMS, UBB, UBN1, UBTF, UBXN6, UBXN7, USP3,
USP32, VMA21, VTI1A, WDR7, WNK1, XPO4, ZC3H3, ZNF428, ZNF488, ZNF777, ZW10

Weak evidence from HITS-CLIP, PMID 19536157 (21):
TGFA, KLHL11, CTC1, SEC24B, CYP27B1, CRY2, CABP4, FAM107A, ROBO4, OR1L8, MAPKBP1, SLC39A13, ZBTB7B, APOL6, ATP2B4, TXNL4A, UBD, NT5C, SCAMP2, CFAP77, CAMKV

Weak evidence from HITS-CLIP, PMID 22927820 (1):
- STAC2 (SH3 and cysteine rich domain 2)

Weak evidence from HITS-CLIP, PMID 23313552 (18):
MYO1F, WWC1, KIAA0930, ZNF383, SPTBN2, ENAH, MRPL37, MSH3, SLC39A1, PI4K2B, PTPN4, MBD1, SANBR, MRPS21, EIF2B2, DNA2, CPS1, SPEM1

Weak evidence from HITS-CLIP, PMID 23824327 (39):
- HAUS2 (HAUS augmin like complex subunit 2)
- LRRD1 (leucine rich repeats and death domain containing 1)
- SPN (sialophorin)
- PDRG1 (p53 and DNA damage regulated 1)
- HM13 (histocompatibility minor 13)
- FAXC (failed axon connections homolog, metaxin like GST domain containing)
- RANGAP1 (Ran GTPase activating protein 1)
- MON1B (MON1 vesicular trafficking associated B)
- NDUFV3 (NADH:ubiquinone oxidoreductase subunit V3)
- GINM1 (glycosylated integral membrane protein 1)
- PIGG (phosphatidylinositol glycan anchor biosynthesis class G (EMM blood group))
- ZNF275 (zinc finger protein 275)
- CCN6 (cellular communication network factor 6)
- AGMAT (agmatinase (putative))
- PLEKHA6 (pleckstrin homology domain containing A6)
- HSPA4L (heat shock protein family A (Hsp70) member 4 like)
- WDR53 (WD repeat domain 53)
- DNASE2 (deoxyribonuclease 2, lysosomal)
- GTF2H2C (GTF2H2 family member C)
- SLC16A9 (solute carrier family 16 member 9)
- PLCE1 (phospholipase C epsilon 1)
- LNPK (lunapark, ER junction formation factor)
- NUP62 (nucleoporin 62)
- GTPBP10 (GTP binding protein 10)
- MFSD2A (MFSD2 lysolipid transporter A, lysophospholipid)
- SACK1F (scaffolding CK1 anchoring protein F)
- MDGA1 (MAM domain containing glycosylphosphatidylinositol anchor 1)
- SEC23B (SEC23 homolog B, COPII component)
- GPR45 (G protein-coupled receptor 45)
- SRCAP (Snf2 related CREBBP activator protein)
- ISG20L2 (interferon stimulated exonuclease gene 20 like 2)
- SUGT1 (SGT1 assembly cochaperone of MIS12 kinetochore complex)
- MLXIPL (MLX interacting protein like)
- PRX (periaxin)
- CTIF (cap binding complex dependent translation initiation factor)
- HS3ST1 (heparan sulfate-glucosamine 3-sulfotransferase 1)
- AAK1 (AP2 associated kinase 1)
- PIGM (phosphatidylinositol glycan anchor biosynthesis class M)
- RPL18A (ribosomal protein L18a)

Weak evidence from HITS-CLIP, PMID 28735896 (1):
TEX22

Weak evidence from PAR-CLIP, PMID 20371350 (2):
GHITM, LSM4

Weak evidence from PAR-CLIP, PMID 21572407 (1):
YTHDC1

Weak evidence from PAR-CLIP, PMID 22012620 (4):
POU2F1 KY IRGQ GPD1

Weak evidence from PAR-CLIP, PMID 22291592 (2):
SMAD3, STK40

Weak evidence from PAR-CLIP, PMID 23446348 (4):
ANKRD33B, MFAP2, POLR3G, IKBKE-AS1

Weak evidence from PAR-CLIP, PMID 23592263 (8):
- BSCL2 (BSCL2 lipid droplet biogenesis associated, seipin)
- TXNIP (thioredoxin interacting protein)
- KCTD15 (potassium channel tetramerization domain containing 15)
- VAV3 (vav guanine nucleotide exchange factor 3)
- IGFBP5 (insulin like growth factor binding protein 5)
- SMYD1 (SET and MYND domain containing 1)
- HIC1 (HIC ZBTB transcriptional repressor 1)
- CDKN1A (cyclin dependent kinase inhibitor 1A)

Weak evidence from PAR-CLIP, PMID 23708386 (1):
- TOGARAM2 (TOG array regulator of axonemal microtubules 2)

Weak evidence from PAR-CLIP, PMID 24398324 (1):
CCDC71L

Weak evidence from PAR-CLIP, PMID 26701625 (5):
CDK16 FBRS GRB2 SH2D5 SZRD1

Weak evidence from PAR-CLIP, PMID 27292025 (3):
- ALDOA (aldolase, fructose-bisphosphate A)
- EPHA6 (EPH receptor A6)
- F3 (coagulation factor III, tissue factor)
